tetradecylselenoacetic acid
Homo sapiens, Comparative Toxicogenomics Database, MeSH C410666

Tetradecylselenoacetic acid results in increased expression of mRNA:
- ACO1, CPT1A, CPT2 (PMID 17185614)

Tetradecylselenoacetic acid results in increased activity of protein:
- PPARA, PPARD, PPARG (PMID 17185614)

Interactions in context:
- tetradecylselenoacetic acid inhibits the reaction [Hemagglutinins results in decreased expression of IL10 protein] (PMID 17185614)
- tetradecylselenoacetic acid inhibits the reaction [Lipopolysaccharides results in decreased expression of IL10 protein] (PMID 17185614)
- tetradecylselenoacetic acid inhibits the reaction [TNF protein results in decreased expression of IL10 protein] (PMID 17185614)
- tetradecylselenoacetic acid inhibits the reaction [Hemagglutinins results in increased expression of IL2 protein] (PMID 17185614)
- tetradecylselenoacetic acid inhibits the reaction [Hemagglutinins results in increased expression of IL4 protein] (PMID 17185614)
